Curated chemical-gene interactions, Comparative Toxicogenomics Database
Organism: Rattus norvegicus

The compound results in increased activity of protein:
- Odc1 (PMID 3801022)

Interactions in context:
- GSTT1 protein affects the susceptibility to the compound (PMID 12902151)
- GSTT1 protein results in increased activity of the compound (PMID 12505322)
- GSTT1 protein results in increased metabolism of and results in increased activity of the compound (PMID 10413528)

Effects on cell and tissue processes:
- [benzyl isothiocyanate results in increased glutathione transferase activity] which results in increased metabolism of the compound, in Liver (PMID 9794803)
- [beta-Naphthoflavone results in increased glutathione transferase activity] which results in increased metabolism of the compound, in Liver (PMID 9794803)
- [Butylated Hydroxyanisole results in increased glutathione transferase activity] which results in increased metabolism of the compound, in Liver (PMID 9794803)
- [coumarin results in increased glutathione transferase activity] which results in increased metabolism of the compound, in Liver (PMID 9794803)
- [diethyl maleate results in increased glutathione transferase activity] which results in increased metabolism of the compound, in Liver (PMID 9794803)
- [Ethoxyquin results in increased glutathione transferase activity] which results in increased metabolism of the compound, in Liver (PMID 9794803)
- [indole-3-carbinol results in increased glutathione transferase activity] which results in increased metabolism of the compound, in Liver (PMID 9794803)
- [isothiocyanic acid results in increased glutathione transferase activity] which results in increased metabolism of the compound, in Liver (PMID 9794803)
- [oltipraz results in increased glutathione transferase activity] which results in increased metabolism of the compound, in Liver (PMID 9794803)
- [Phenobarbital results in increased glutathione transferase activity] which results in increased metabolism of the compound, in Liver (PMID 9794803)
- [stilbene oxide results in increased glutathione transferase activity] which results in increased metabolism of the compound, in Liver (PMID 9794803)

Compound: Ethylene Dibromide (MeSH D015946)
